# Cefuroxime
KEGG compound C06894

## Properties
  Formula: C16H16N4O8S
  Exact mass: 424.0689
  Mol weight: 424.39

## Classification
  Prodrugs [br08324.html]

## Comment
  Same as: D00262

## Cross-references
  CAS: 55268-75-2
  PubChem: 9111
  ChEBI: 3515
  PDB-CCD: KOV[PDBj]
  J-GLOBAL: J13.093A
